Sly (MGI:MGI:2687328)
GO-CAM causal activity model. Organism: Mus musculus.

Annotated activities:
- Sly acts causally upstream of or within regulation of gene expression [genetic interaction: PMID 23028340]
- Sly acts causally upstream of or within sex determination [genetic interaction: PMID 23028340]
- Sly acts causally upstream of or within single fertilization [genetic interaction: PMID 23028340]
- Sly acts causally upstream of or within spermatid differentiation [mutant phenotype: PMID 23028340]
- Sly has protein binding; input Kat5 [physical interaction: PMID 19176879]
- Sly has protein binding; input Appbp2 [physical interaction: PMID 19176879]
- Sly has protein binding; input Dkkl1 [physical interaction: PMID 19176879]
Other statements:
- Sly (located in cytoplasm (part of seminiferous tubule; part of spermatid)) [direct assay: PMID 19176879]
- Sly (located in cytoplasm) [direct assay: PMID 23028340]
- Sly (located in nucleus) [direct assay: PMID 23028340]